Utp20: innate immunity interactions
Curated in InnateDB. Organism: Mus musculus.

Eed physically associates with Utp20 (physical association). coimmunoprecipitation, stem cell, embryo, PMID 24457600